3,4-dihydro-5-(4-(1-piperidinyl)butoxy)-1(2H)-isoquinolinone
Mus musculus, Comparative Toxicogenomics Database, MeSH C108729

Effects on cell and tissue processes:
- 3,4-dihydro-5-(4-(1-piperidinyl)butoxy)-1(2H)-isoquinolinone inhibits the reaction [Buthionine Sulfoximine promotes the reaction [Hydrogen Peroxide affects cellular calcium ion homeostasis]], in Kidney Tubules, Collecting, Cell Line (PMID 33309544)
- [Buthionine Sulfoximine co-treated with 3,4-dihydro-5-(4-(1-piperidinyl)butoxy)-1(2H)-isoquinolinone] affects cellular calcium ion homeostasis, in Kidney Tubules, Collecting, Cell Line (PMID 33309544)
- 3,4-dihydro-5-(4-(1-piperidinyl)butoxy)-1(2H)-isoquinolinone inhibits the reaction [Hydrogen Peroxide results in increased positive regulation of cell death], in Microglia, Cells, Cultured (PMID 28322340)
- 3,4-dihydro-5-(4-(1-piperidinyl)butoxy)-1(2H)-isoquinolinone inhibits the reaction [Zinc results in increased positive regulation of cell death], in Microglia, Cells, Cultured (PMID 28322340)
